nucleoside-2',3'-cyclic-phosphate 3'-nucleotidohydrolase
KEGG reaction R03423

[Equation]
2',3'-Cyclic nucleotide + H2O <=> Nucleoside 3'-phosphate

[Compounds]
* H2O (C00001, H2O)
* 2',3'-Cyclic nucleotide (C01240, C5H8O6PR)
* Nucleoside 3'-phosphate (C03419, C5H10O7PR)

[Substrate-product pairs]
* 2',3'-Cyclic nucleotide / Nucleoside 3'-phosphate (RC00296)

[Enzymes]
* 2',3'-cyclic-nucleotide 2'-phosphodiesterase (EC 3.1.4.16)

[Cross-references]
* RHEA: 19624
